Candidate Homo sapiens genes, from OCR of the figure and alias matching: EGFR, ATR, TRPC3, TRPC6, MTOR
Candidate Mus musculus genes, from OCR of the figure and alias matching: Egfr, Atr, Trpc3, Trpc6, ac, Mtor

Caption: AT1R signaling pathways activated by prolonged mechanical load or Ang II. The AT1R is principally coupled to Gαq protein but is also coupled to Gαi protein through β-arrestin (β-arr) recruitment when the myocyte is subjected to mechanical load. Ang II- or stretch-induced Gαqsignaling activates TRPC3/6 to initiate Ca2+ influx, which in turn activates calcineurin (CN)–NFAT pathway to promote pathological cardiac hypertrophy (red arrows). AT1R–Gαi coupling induces EGFR transactivation and Akt/ERK phosphorylation, which promotes physiological hypertrophy and prosurvival signaling (blue arrows).
Paper: Stretch-Induced Biased Signaling in Angiotensin II Type 1 and Apelin Receptors for the Mediation of Cardiac Contractility and Hypertrophy. Kinya Seo, et al. Front Physiol. 2020;11:181. PMC7082839, F4
Pathway figure: AT1R signaling pathways activated by prolonged mechanical load or Ang II
